COX6B2 (Homo sapiens): relations recorded in Recon X
These relations were computed from reaction records, so a cited paper may support only one of the underlying steps.

COX6B2 catalyses a step that follows the step catalysed by ALDH1B1 [PMID 10453733, 10869362, 11047755, 12241082]; ALDH2 [PMID 10453733, 10869362, 11047755, 12241082]; ALDH3A2 [PMID 10453733, 10869362, 11047755, 12241082]; ALDH7A1 [PMID 10453733, 10869362, 11047755, 12241082]; ALDH9A1 [PMID 10453733, 10869362, 11047755, 12241082]; CYB5D1 [PMID 10869362, 12241082, 18831974]; SUOX [PMID 10869362, 12241082, 14729666]; VNN1 [PMID 10453733, 10869362, 11047755, 12241082]; VNN2 [PMID 10453733, 10869362, 11047755, 12241082]; VNN3P [PMID 10453733, 10869362, 11047755, 12241082].
COX6B2 catalyses a step that precedes the step catalysed by ALDH1B1 [PMID 10453733, 10869362, 11047755, 12241082]; ALDH2 [PMID 10453733, 10869362, 11047755, 12241082]; ALDH3A2 [PMID 10453733, 10869362, 11047755, 12241082]; ALDH7A1 [PMID 10453733, 10869362, 11047755, 12241082]; ALDH9A1 [PMID 10453733, 10869362, 11047755, 12241082]; CYB5D1 [PMID 10869362, 12241082, 18831974]; SOD2 [PMID 9376114, 10869362, 12241082, 12649272]; SUOX [PMID 10869362, 12241082, 14729666]; VNN1 [PMID 10453733, 10869362, 11047755, 12241082]; VNN2 [PMID 10453733, 10869362, 11047755, 12241082]; VNN3P [PMID 10453733, 10869362, 11047755, 12241082].
COX6B2 controls consumption of ferrocytochrome c [PMID 10869362, 12241082].
COX6B2 controls production of ferricytochrome c [PMID 10869362, 12241082]; superoxide [PMID 10869362, 12241082].
COX6B2 is in a complex with COX4I1; COX4I2; COX5A; COX5B; COX6A1; COX6A2; COX6B1; COX6C; COX7A1; COX7A2; COX7A2L; COX7B; COX7B2; COX7C; COX8A; COX8C.